# TFIIH basal transcription factor complex helicase XPD subunit (gene ERCC2, UniProt P18074, HMDBP08717, locus 19q13.3); also called BTF2 p80, Basic transcription factor 2 80 kDa subunit, CXPD, DNA excision repair protein ERCC-2, DNA repair protein complementing XP-D cells, TFIIH 80 kDa subunit, TFIIH basal transcription factor complex 80 kDa subunit, TFIIH p80, Xeroderma pigmentosum group D-complementing protein

Organism: Homo sapiens
EC: 5.6.2.3
Location: Nucleus
General function: Involved in DNA binding
Specific function: ATP-dependent 5'-3' DNA helicase, component of the core-TFIIH basal transcription factor. Involved in nucleotide excision repair (NER) of DNA by opening DNA around the damage, and in RNA transcription by RNA polymerase II by anchoring the CDK-activating kinase (CAK) complex, composed of CDK7, cyclin H and MAT1, to the core-TFIIH complex. Involved in the regulation of vitamin-D receptor activity. As part of the mitotic spindle-associated MMXD complex it plays a role in chromosome segregation. Might have a role in aging process and could play a causative role in the generation of skin cancers.
Domains: DEAD_2 (PF06733), DUF1227 (PF06777)

## Associated metabolites
Magnesium; Adenosine triphosphate; Water; ADP; Phosphate

## Pathways
Basal transcription factors (map03022); Nucleotide Excision Repair (SMP00478); Nucleotide excision repair (map03420)

## Gene Ontology
Biological process: response to oxidative stress; virus-host interaction; viral reproduction; post-embryonic development; cell proliferation; aging; response to hypoxia; apoptotic process; in utero embryonic development; induction of apoptosis; negative regulation of apoptotic process; skin development; extracellular matrix organization; UV protection; transcription initiation from RNA polymerase II promoter; positive regulation of transcription from RNA polymerase II promoter; bone mineralization; positive regulation of viral transcription; transcription elongation from RNA polymerase II promoter; chromosome segregation; protein phosphorylation; multicellular organism growth; transcription-coupled nucleotide-excision repair; positive regulation of DNA binding; 7-methylguanosine mRNA capping; cell cycle checkpoint; central nervous system myelin formation; embryonic cleavage; erythrocyte maturation; hair cell differentiation; hair follicle maturation; hematopoietic stem cell differentiation; nucleotide-excision repair, DNA damage removal; nucleotide-excision repair, DNA incision; spinal cord development; termination of RNA polymerase I transcription; transcription elongation from RNA polymerase I promoter; transcription initiation from RNA polymerase I promoter
Cellular component: cytoplasm; holo TFIIH complex; MMXD complex; SSL2-core TFIIH complex
Component: organelle; membrane-bounded organelle; intracellular membrane-bounded organelle; nucleus
Function: binding; catalytic activity; hydrolase activity; nucleoside binding; purine nucleoside binding; adenyl nucleotide binding; adenyl ribonucleotide binding; atp binding; nucleic acid binding; dna binding; hydrolase activity, acting on acid anhydrides; hydrolase activity, acting on acid anhydrides, in phosphorus-containing anhydrides; pyrophosphatase activity; nucleoside-triphosphatase activity; atpase activity; atpase activity, coupled; helicase activity; atp-dependent helicase activity; dna helicase activity; atp-dependent dna helicase activity
Molecular function: metal ion binding; ATP binding; 4 iron, 4 sulfur cluster binding; DNA binding; ATP-dependent DNA helicase activity; DNA-dependent ATPase activity; 5'-3' DNA helicase activity
Process: metabolic process; nitrogen compound metabolic process; cellular nitrogen compound metabolic process; nucleobase, nucleoside, nucleotide and nucleic acid metabolic process; macromolecule metabolic process; cellular macromolecule metabolic process; dna metabolic process; dna repair; nucleotide-excision repair

## References
PMID 15489334, PMID 9852112, PMID 16884686, PMID 10024882, PMID 2184031, PMID 8786141, PMID 1729695, PMID 8413672, PMID 7724549, PMID 9771713, PMID 15494306, PMID 7849702, PMID 7920640, PMID 7825573, PMID 7585650, PMID 8571952, PMID 9101292, PMID 9195225, PMID 9238033, PMID 9758621, PMID 10447254, PMID 11443545, PMID 11319176, PMID 11245433, PMID 11470747, PMID 11156600, PMID 11709541, PMID 11242112